iIT341: Gln Biosynthesis
Organism: Helicobacter pylori 26695
1 reaction and 1 gene.

- ATP + L-Glutamate + Ammonium -> ADP + L-Glutamine + H+ + Phosphate in the cytosol. Glutamine synthetase (EC 6.3.1.2), encoded by HP0512. Rhea 16172, 16171; KEGG R00253; MetaNetX MNXR100024.